Participants:
- 1-octanoylglycerol [1-monooctanoylglycerol]: CHEBI:85241; formula C11H22O4, charge 0; SMILES CCCCCCCC(=O)OCC(O)CO
- (9Z)-octadecenoyl-CoA [oleoyl-CoA(4−)]: CHEBI:57387; formula C39H64N7O17P3S, charge -4; SMILES CCCCCCCC/C=C\CCCCCCCC(=O)SCCNC(=O)CCNC(=O)[C@H](O)C(C)(C)COP(=O)([O-])OP(=O)([O-])OC[C@H]1O[C@@H](n2cnc3c(N)ncnc32)[C@H](O)[C@@H]1OP(=O)([O-])[O-]
- 1-octanoyl-3-(9Z-octadecenoyl)-glycerol [1-capryloyl-3-oleoylglycerol]: CHEBI:197405; formula C29H54O5, charge 0; SMILES CCCCCCCC/C=C\CCCCCCCC(=O)OCC(O)COC(=O)CCCCCCC
- CoA [coenzyme A(4−)]: CHEBI:57287; formula C21H32N7O16P3S, charge -4; SMILES CC(C)(COP(=O)([O-])OP(=O)([O-])OC[C@H]1O[C@@H](n2cnc3c(N)ncnc32)[C@H](O)[C@@H]1OP(=O)([O-])[O-])[C@@H](O)C(=O)NCCC(=O)NCCS
Reaction SMILES (left to right): CCCCCCCC(=O)OCC(O)CO.CCCCCCCC/C=C\CCCCCCCC(=O)SCCNC(=O)CCNC(=O)[C@H](O)C(C)(C)COP(=O)([O-])OP(=O)([O-])OC[C@H]1O[C@@H](N2C=NC3=C2N=CN=C3N)[C@H](O)[C@@H]1OP(=O)([O-])[O-]>>CCCCCCCC/C=C\CCCCCCCC(=O)OCC(O)COC(=O)CCCCCCC.CC(C)(COP(=O)([O-])OP(=O)([O-])OC[C@H]1O[C@@H](N2C=NC3=C2N=CN=C3N)[C@H](O)[C@@H]1OP(=O)([O-])[O-])[C@@H](O)C(=O)NCCC(=O)NCCS
Status: approved, chemically balanced.

Enzymes curated in Swiss-Prot (2 proteins, 2 organisms):
- Mus musculus (Mouse): Mogat2, 2-acylglycerol O-acyltransferase 2 (Q80W94; physiological direction left-to-right; experimental; PMID:12730219)
- Homo sapiens (Human): MOGAT2, 2-acylglycerol O-acyltransferase 2 (Q3SYC2; physiological direction left-to-right; by similarity)

Literature: PMID:12730219

These participants make up RHEA:77579: 1-octanoylglycerol + (9Z)-octadecenoyl-CoA = 1-octanoyl-3-(9Z-octadecenoyl)-glycerol + CoA
Specific form of: a 1-acylglycerol + an acyl-CoA = a 1,3-diacylglycerol + CoA (RHEA:77571)
